SynGO synapse annotation of Exoc4
Organism: Rattus norvegicus
Type: Gene Ontology causal activity model
Rationale: Table I: mSec8 was identified by mass spec in purified SV fraction 24/10/2017 Pim - Protein listed as 'rSec8' in Table 1.. Experimental description: Materials and Methods: SVs were purified from rat brain
Gene products: Exoc4

Annotated activities:
1. activity of Exoc4 [cell fractionation, mass spectrometry: PMID 17110340]
   occurs in: synaptic vesicle (part of brain) [PMID 17110340]